Biotin biosynthesis in Burkholderia orbicola (strain MC0-3)

Class: Cofactor biosynthesis

Member: 8-amino-7-oxononanoate synthase, gene bioF (Bcenmc03_2947), UniProt B1JZD9, EC 2.3.1.47
  6-carboxyhexanoyl-[ACP] + L-alanine + H(+) = (8S)-8-amino-7-oxononanoate + holo-[ACP] + CO2 [RHEA:42288]
  Cofactors: pyridoxal 5'-phosphate
  Evidence for the pathway: by sequence model

Sub-pathway: biotin from 7,8-diaminononanoate
Step 1 of 2: ATP-dependent dethiobiotin synthetase BioD, gene bioD (Bcenmc03_2948), UniProt B1JZE0, EC 6.3.3.3
  (7R,8S)-7,8-diammoniononanoate + CO2 + ATP = (4R,5S)-dethiobiotin + ADP + phosphate + 3 H(+) [RHEA:15805]
  Cofactors: Mg(2+)
  Location: Cytoplasm
  Evidence for the pathway: by sequence model
Step 2 of 2: Biotin synthase, gene bioB (Bcenmc03_2949), UniProt B1JZE1, EC 2.8.1.6
  (4R,5S)-dethiobiotin + (sulfur carrier)-SH + 2 reduced [2Fe-2S]-[ferredoxin] + 2 S-adenosyl-L-methionine = (sulfur carrier)-H + biotin + 2 5'-deoxyadenosine + 2 L-methionine + 2 oxidized [2Fe-2S]-[ferredoxin] [RHEA:22060]
  Cofactors: [4Fe-4S] cluster, [2Fe-2S] cluster
  Evidence for the pathway: by sequence model
